CellML model, repository biosimulations/biosimulations-physiome: Guyton Model: Aldosterone

Publication: PMID 4334846

This CellML model has been validated. Due to the differences between procedural code (in this case C-code) and declarative languages (CellML), some aspects of the original model were not able to be encapsulated by the CellML model (such as the damping of variables). This may effect the transient behaviour of the model, however the steady-state behaviour would remain the same. The equations in this file and the steady-state output from the model conform to the results from the MODSIM program.
Arthur Guyton (1919-2003) was an American physiologist who became famous for his 1950s experiments in which he studied the physiology of cardiac output and its relationship with the peripheral circulation. The results of these experiments challenged the conventional wisdom that it was the heart itself that controlled cardiac output. Instead Guyton demonstrated that it was the need of the body tissues for oxygen which was the real regulator of cardiac output. The "Guyton Curves" describe the relationship between right atrial pressures and cardiac output, and they form a foundation for understanding the physiology of circulation.
The Guyton model of fluid, electrolyte, and circulatory regulation is an extensive mathematical model of human circulatory physiology, capable of simulating a variety of experimental conditions, and contains a number of linked subsystems relating to circulation and its neuroendocrine control.
This is a CellML translation of the Guyton model of the regulation of the circulatory system. The complete model consists of separate modules each of which characterise a separate physiological subsystems. The Circulation Dynamics is the primary system, to which other modules/blocks are connected. The other modules characterise the dynamics of the kidney, electrolytes and cell water, thirst and drinking, hormone regulation, autonomic regulation, cardiovascular system etc, and these feedback on the central circulation model. The CellML code in these modules is based on the C code from the programme C-MODSIM created by Dr Jean-Pierre Montani.
This particular CellML model describes how aldosterone and its feedback control functions to modify the circulation. Two inputs are used for controlling aldosterone secretion, the potassium concentration in the extracellular fluids (CKE) and the effect of angiotensin (ANM) on aldosterone secretion. In turn, multiplier effects for aldosterone control of potassium (AMK) and sodium (AMNA) transport through cell membranes, especially through the kidney tubule membranes are calculated.
There are several publications referring to the Guyton model. One of these papers is cited below:
Circulation: Overall Regulation, A.C. Guyton, T.G. Coleman, and H.J. Granger, 1972, Annual Review of Physiology , 34, 13-44. PubMed ID: 4334846

Component aldosterone
  values: ANM = 0.987545, CKE = 4.44092 monovalent mEq per litre
Component angiotensin_control_of_aldosterone_secretion
  ANMAL = (ANM - 1) * ANMALD + 1
Component osmotic_control_of_aldosterone_secretion
  OSMAL = (CKE - 3.3) / 1
Component aldosterone_secretion
  AMRBSC = ANMAL * 0.909 * OSMAL
  AMRT = (AMRBSC - 1) * AMKMUL + 1
  AMR = {0 if AMRT < 0; otherwise AMRT}
  AMR1 = {ALDKNS if ALDKNS > 0; otherwise AMR + ALDINF}
Component aldosterone_concentration
  values: AMC = 1
  d(AMC)/dtime = (AMR1 - AMC) / AMT
Component general_aldosterone_multiplier
  AM1 = AM1UL - (AM1UL - 1) / ((AM1LL - 1) / (AM1LL - AM1UL) * (AMC - 1) * AMCSNS + 1)
  AM = (AM1 - 1) * ALDMM + 1
Component aldosterone_effect_on_cell_membrane_K_transport
  AMKT = (AM - 1) * AMKM + 1
  AMK = {0.2 if AMKT < 0.2; otherwise AMKT}
Component aldosterone_effect_on_cell_membrane_Na_transport
  AMNAT = (AM - 1) * AMNAM + 1
  AMNA = {AMNALL if AMNAT < AMNALL; AMNAUL if AMNAT > AMNAUL; otherwise AMNAT}
Component parameter_values
  values: ANMALD = 2.5, AMKMUL = 12, ALDINF = 0, ALDKNS = 0, AMT = 60 minute, AM1UL = 5, AM1LL = 0, AMCSNS = 0.65, ALDMM = 2.5, AMKM = 0.5, AMNAM = 0.8, AMNAUL = 15, AMNALL = 0.04